N-acetyl-D-glucosamine kinase (NAGK, UniProt Q9UJ70)

Organism: Homo sapiens
EC: 2.7.1.59
Copies in the complex: 2

Reactions catalysed
Adenosine triphosphate + N-Acetyl-D-glucosamine <=> Adenosine diphosphate + N-Acetyl-D-Glucosamine 6-Phosphate
3 N-Acetyl-D-Glucosamine 6-Phosphate + 3 Adenosine diphosphate ribose => 3 Chitin + 3 Adenosine triphosphate
N-Acetyl-D-glucosamine + Adenosine triphosphate => N-Acetyl-D-Glucosamine 6-Phosphate + Adenosine diphosphate + Hydrogen Ion

Function
Converts endogenous N-acetylglucosamine (GlcNAc), a major component of complex carbohydrates, from lysosomal degradation or nutritional sources into GlcNAc 6-phosphate. Involved in the N-glycolylneuraminic acid (Neu5Gc) degradation pathway: although human is not able to catalyze formation of Neu5Gc due to the inactive CMAHP enzyme, Neu5Gc is present in food and must be degraded. Also has ManNAc kinase activity.